# Cytochrome b (UniProt Q3S1Z7, BMDBP01490)

Organism: Bos taurus
Type: enzyme
General function: Energy production and conversion
Specific function: Component of the ubiquinol-cytochrome c reductase complex (complex III or cytochrome b-c1 complex) that is part of the mitochondrial respiratory chain. The b-c1 complex mediates electron transfer from ubiquinol to cytochrome c. Contributes to the generation of a proton gradient across the mitochondrial membrane that is then used for ATP synthesis.

## Associated metabolites
Heme